LysW-L-glutamate (cpd36644) in ModelSEED biochemistry

formula C10H13N2O7R, charge -2; SMILES *[NH2+][C@@H](CCC(=O)N[C@@H](CCC(=O)[O-])C(=O)[O-])C(=O)[O-]

Synonyms: C-terminal-gamma-(L-glutamyl)-L-glutamyl group; an [amino-group carrier protein]-C-terminal-gamma-(L-glutamyl)-L-glutamate

MetaCyc LysW-L-glutamate; ChEBI 136714

Formed in:
- ATP + L-Glutamate + alpha-Aminoadipate carrier protein LysW <=> ADP + Phosphate + H+ + LysW-L-glutamate (rxn41791, EC 6.3.2.M4)
Consumed in:
- ATP + LysW-L-glutamate <=> ADP + LysW-L-glutamate-5-phosphate (rxn46460)